malate/L-aspartate shuttle pathway

Organisms with evidence: Homo sapiens, Sus scrofa
Source: MetaCyc

Identifier: MALATE-ASPARTATE-SHUTTLE-PWY
Pathway class: Other
Expected taxonomic range: Metazoa; Fungi
References: PMID 14622413, 14671011

Summary:
In this eukaryotic route of aspartate degradation, aspartate is converted to malate as part of the reversible malate-aspartate shuttle. This pathway spans the mitochondrial and cytoplasmic spaces, transferring reducing equivalents across the mitochondrial membrane. It is one of several shuttle mechanisms used to transfer electrons from cytosolic NADH produced by glycolysis into the mitochondrion, because NADH itself cannot cross the inner mitochondrial membrane. Inside the mitochondrion, NADH can be oxidized by the electron transport chain to produce ATP.

In the cytosolic reactions of this shuttle shown here, oxaloacetate produced by transamination of aspartate is reduced to malate by electrons from NADH. Malate is transported into the mitochondrial matrix via the malate-α-ketoglutarate carrier. There, malate is oxidized by NAD+ back to oxaloacetate, forming NADH. Mitochondrial oxaloacetate (which also does not readily cross the inner mitochondrial membrane) is transaminated to aspartate, which can be transported back to the cytosol via the glutamate-aspartate carrier. In the cytosol, oxaloacetate is regenerated by transamination of aspartate. Because this shuttle is reversible, electrons from NADH are brought into the mitochondrion when the NADH/NAD+ ratio is higher in the cytosol than in the mitochondrial matrix. The malate-aspartate shuttle yields approximately 3 molecules of ATP per molecule of cytosolic NADH [Voet04].

In mammals, this shuttle is found in liver, heart and kidney. The malate-aspartate shuttle may be present in fungi [PMID 14622413]. In plants, however, a malate/oxaloacetate shuttle has been described [PMID 14671011].

In another route of aspartate degradation in eukaryotes and prokaryotes, aspartate is converted to the corresponding keto acid, oxaloacetate (a TCA cycle I (prokaryotic) intermediate), by the transamination reaction shown here (see pathway L-aspartate degradation I). This reversible reaction also biosynthesizes aspartate (see pathway L-aspartate biosynthesis). In addition, aspartate is a precursor for many other compounds including lysine, threonine, methionine and NAD+ (see aspartate superpathway and pathway L-aspartate biosynthesis). In mammals and most land vertebrates, aspartate can also be degraded by entering the urea cycle at the point of citrulline, and is ultimately converted to fumarate (see pathway urea cycle). In prokaryotes, aspartate can be degraded to fumarate by aspartate ammonia-lyase (see pathway L-glutamate degradation II).

Reaction steps:
1. L-aspartate + 2-oxoglutarate <=> oxaloacetate + L-glutamate (EC 2.6.1.1; ASPAMINOTRANS-RXN)
   enzyme: aspartate aminotransferase [Pseudoalteromonas haloplanktis], encoded by aspC (Q3IED5)
   enzyme: aspartate transaminase [Rattus norvegicus], encoded by Got1 (P13221)
   enzyme: aspartate aminotransferase [Sus scrofa], encoded by GOT1 (P00503); cofactors: pyridoxal 5'-phosphate; inhibited by glutarate, maleate, succinate, adipate; located in cytosol
   enzyme: aspartate transaminase [Panicum miliaceum], encoded by AAT3 (Q43305); located in mitochondrion
   enzyme: aspartate aminotransferase [Methanocaldococcus jannaschii], encoded by serC (MJ0959)
   enzyme: aspartate aminotransferase [Saccharomyces cerevisiae], encoded by AAT2 (YLR027C); cofactors: pyridoxal 5'-phosphate
   enzyme: aspartate aminotransferase [Homo sapiens], encoded by GOT1 (P17174); located in cytosol
   enzyme: aspartate aminotransferase [Sulfolobus solfataricus], encoded by aspB-2 (SSO0897); cofactors: pyridoxal 5'-phosphate; inhibited by sodium tetrahydridoborate
   enzyme: aspartate transaminase [Escherichia coli], encoded by aspC (b0928); cofactors: pyridoxal 5'-phosphate; inhibited by (S)-4-amino-4,5-dihydro-2-thiophenecarboxylate, maleate (competitive), 2-methylaspartate (allosteric); located in cytosol
   enzyme: aspartate aminotransferase, gene not recorded
2. oxaloacetate + NADH + H+ <=> (S)-malate + NAD+ (EC 1.1.1.37; MALATE-DEH-RXN)
   enzyme: malate dehydrogenase [Arabidopsis thaliana], encoded by AT5G09660 (At5g09660), AT1G53240 (At1g53240), AT2G22780 (At2g22780)
   enzyme: malate dehydrogenase (NAD-linked) [Methylobacterium extorquens], encoded by mdh (MexAM1_META1p1537)
   enzyme: malate dehydrogenase (NAD) [Arabidopsis thaliana], encoded by At3G47520 (At3g47520); located in chloroplast
   enzyme: malate dehydrogenase (NAD) [Medicago sativa], encoded by cMDH (O48905); located in cytosol
   enzyme: malate dehydrogenase [Sus scrofa], encoded by MDH1 (P11708)
   enzyme: malate dehydrogenase [Mytilus trossulus], encoded by cmdh (Q3S893)
   enzyme: malate dehydrogenase [Mycobacterium tuberculosis], encoded by mdh (Rv1240)
   enzyme: malate dehydrogenase [Homo sapiens], encoded by MDH1 (P40925)
   enzyme: malate dehydrogenase (NAD), gene not recorded
   enzyme: malate dehydrogenase [Triticum aestivum], encoded by cyMDH (A3KLL4); located in cytosol
   enzyme: malate dehydrogenase [Escherichia coli], encoded by mdh (b3236); located in membrane, cytosol
   enzyme: malate dehydrogenase, gene not recorded
   enzyme: malate dehydrogenase [Homo sapiens], encoded by MDH2 (P40926); located in mitochondrial lumen

Genes (17): aspC, Got1, GOT1, AAT3, serC, AAT2, aspB-2, AT5G09660, mdh, At3G47520, cMDH, MDH1, cmdh, AT1G53240, cyMDH, AT2G22780, MDH2
